Thermodynamics of the reactions of arginine kinase (EC 2.7.3.3), NIST TECRDB

ATP(aq) + L-arginine(aq) = ADP(aq) + N-w-phospho-L-arginine(aq)
  Chamberlin M.E.; J. Exp. Biol.; 200 2789 (1997). Method: spectrophotometry. Buffer: imidazole (0.1 mol dm-3).
  - K' 17.5, T 298.15 K, pH 7.2, rating B
ATP(aq) + L-arginine(aq) = ADP(aq) + N-w-phospho-L-arginine(aq)
  Sorenyi E.T.; Dvornikova P.D.; Degtyar R.G.; Dokl. Akad. Nauk. SSSR; 67 341 (1949). Buffer: glycocol.
  - K' 0.002, T 298.15 K, pH 6.1, rating C
  - K' 0.17, T 298.15 K, pH 9.1, rating C
ATP(aq) + L-arginine(aq) = ADP(aq) + N-w-phospho-L-arginine(aq)
  Uhr M.L.; Marcus F.; Morrison J.F.; J. Biol. Chem.; 241 5428 (1966). Buffer: triethanolamine (0.1 mol dm-3) + HCl.
  - K' 2.1, T 303.15 K, pH 8, pMg 2.22, rating C
  - K' 2.4, T 303.15 K, pH 8, pMg 2.1, rating C
  - K' 1.2, T 303.15 K, pH 8, pMg 2.4, rating C
ATP(aq) + L-arginine(aq) = ADP(aq) + N-w-phospho-L-arginine(aq)
  Rao B.D.N.; Buttlaire D.H.; Cohn M.; J. Biol. Chem.; 251 6981 (1976). Method: NMR. Buffer: Hepes (0.15 mol dm-3).
  - K' 0.1, T 285.15 K, pH 7.25, rating B
ATP(aq) + L-arginine(aq) = ADP(aq) + N-w-phospho-L-arginine(aq)
  Graham R.A.; Ellington W.R.; Chih C.P.; Biochim. Biophys. Acta; 887 157 (1986). Method: NMR. Buffer: imidazole (0.050 mol dm-3) + HCl.
  - K' 0.0186, T 298.15 K, pH 7.1, rating B
ATP(aq) + L-arginine(aq) = ADP(aq) + N-w-phospho-L-arginine(aq)
  Ellington W.R.; J. Exp. Biol.; 143 177 (1989). Method: NMR and enzymatic assay. Buffer: mercaptoethanol (0.014 mol dm-3) + Hepes (0.050 mol dm-3).
  - K' 13, T 308.15 K, pH 7.25, rating C
ATP(aq) + L-arginine(aq) = ADP(aq) + N-w-phospho-L-arginine(aq)
  Smith E.; Morrison J.F.; J. Biol. Chem.; 244 4224 (1969). Buffer: triethanolamine (0.1 mol dm-3).
  - K' 0.8, T 303.15 K, pH 8, rating B
ATP(aq) + L-arginine(aq) = ADP(aq) + N-w-phospho-L-arginine(aq)
  Lehman H.; Biochem. Z.; 286 336 (1936). Method: chemical analysis. Buffer: carbonate + bicarbonate.
  - K' 0.323, T 293.15 K, pH 7.7, rating C
ATP(aq) + L-arginine(aq) = ADP(aq) + N-w-phospho-L-arginine(aq)
  Lerman C.L.; Cohn M.; J. Biol. Chem.; 255 8756 (1980). Method: NMR. Buffer: Hepes (0.2 mol dm-3).
  - K' 0.17, T 303.15 K, pH 8, rating B
ATP(aq) + L-arginine(aq) = ADP(aq) + Nomega-phospho-L-arginine(aq)
  99TEA/DOB Method: spectrophotometry.
  - K' 0.0103, T 298.15 K, pH 6.4, pMg 3, I 0.25 M, rating A
  - K' 0.465, T 298.15 K, pH 8.2, pMg 3, I 0.25 M, rating A
  - K' 0.0221, T 278.15 K, pH 7, pMg 3, I 0.25 M, rating A
  - K' 0.0307, T 298.15 K, pH 7, pMg 3, I 0.25 M, rating A
  - K' 0.0277, T 298.15 K, pH 7.13, pMg 2.25, I 0.25 M, rating A
  - K' 0.0445, T 298.15 K, pH 7, pMg 3.3, I 0.25 M, rating A
  - K' 0.0725, T 298.15 K, pH 7.4, pMg 3, I 0.25 M, rating A
  - K' 0.0334, T 313.15 K, pH 7, pMg 3, I 0.25 M, rating A
  - K' 0.0321, T 298.15 K, pH 7, pMg 3, I 0.25 M, rating A
  - K' 0.0606, T 298.15 K, pH 7, pMg 3.6, I 0.25 M, rating A
  - K' 0.174, T 298.15 K, pH 7.8, pMg 3, I 0.25 M, rating A
  - K' 0.0282, T 298.15 K, pH 7, pMg 3, I 0.25 M, rating A
  - K' 0.0903, T 298.15 K, pH 7, pMg 4, I 0.25 M, rating A
  - K' 0.0252, T 288.15 K, pH 7, pMg 3, I 0.25 M, rating A
  - K' 0.0252, T 298.15 K, pH 7, pMg 2.7, I 0.25 M, rating A
  - K' 0.0173, T 298.15 K, pH 6.7, pMg 3, I 0.25 M, rating A
  - K' 0.0299, T 306.15 K, pH 7, pMg 3, I 0.25 M, rating A
  - K' 0.0215, T 298.15 K, pH 7, pMg 2.4, I 0.25 M, rating A